MNXR144654: 1-Acyl-glycerol-3-phosphate acyltransferase, yeast-specific

Reaction: 2 decanoyl-CoA (MNXM1092836) + 6 dodecanoyl-CoA (MNXM1092909) + 10 tetradecanoyl-CoA (MNXM1104283) + 5 octadecanoyl-CoA (MNXM1104352) + 27 hexadecanoyl-CoA (MNXM1106160) + 24 (9Z)-octadecenoyl-CoA (MNXM1364155) + 17 hexadecenoyl-CoA (MNXM56353) + 1-Acyl-sn-glycerol 3-phosphate (MNXM728511) + 9 Octadecynoyl-CoA (MNXM90369) = 100 CoA (MNXM727276) + Phosphatidate, yeast-specific (MNXM90650)
Not balanced or not checked.
Compounds:
- decanoyl-CoA (MNXM1092836; chebi:61430), C31H50N7O17P3S, charge -4, SMILES CCCCCCCCCC(=O)SCCNC(=O)CCNC(=O)[C@H](O)C(C)(C)COP(=O)([O-])OP(=O)([O-])OC[C@H]1O[C@@H](N2C=NC3=C2N=CN=C3N)[C@H](O)[C@@H]1OP(=O)([O-])[O-]
- dodecanoyl-CoA (MNXM1092909; chebi:57375), C33H54N7O17P3S, charge -4, SMILES CCCCCCCCCCCC(=O)SCCNC(=O)CCNC(=O)[C@H](O)C(C)(C)COP(=O)([O-])OP(=O)([O-])OC[C@H]1O[C@@H](N2C=NC3=C2N=CN=C3N)[C@H](O)[C@@H]1OP(=O)([O-])[O-]
- tetradecanoyl-CoA (MNXM1104283; chebi:57385), C35H58N7O17P3S, charge -4, SMILES CCCCCCCCCCCCCC(=O)SCCNC(=O)CCNC(=O)[C@H](O)C(C)(C)COP(=O)([O-])OP(=O)([O-])OC[C@H]1O[C@@H](N2C=NC3=C2N=CN=C3N)[C@H](O)[C@@H]1OP(=O)([O-])[O-]
- octadecanoyl-CoA (MNXM1104352; chebi:57394), C39H66N7O17P3S, charge -4, SMILES CCCCCCCCCCCCCCCCCC(=O)SCCNC(=O)CCNC(=O)[C@H](O)C(C)(C)COP(=O)([O-])OP(=O)([O-])OC[C@H]1O[C@@H](N2C=NC3=C2N=CN=C3N)[C@H](O)[C@@H]1OP(=O)([O-])[O-]
- hexadecanoyl-CoA (MNXM1106160; chebi:57379), C37H62N7O17P3S, charge -4, SMILES CCCCCCCCCCCCCCCC(=O)SCCNC(=O)CCNC(=O)[C@H](O)C(C)(C)COP(=O)([O-])OP(=O)([O-])OC[C@H]1O[C@@H](N2C=NC3=C2N=CN=C3N)[C@H](O)[C@@H]1OP(=O)([O-])[O-]
- (9Z)-octadecenoyl-CoA (MNXM1364155; chebi:57387), C39H64N7O17P3S, charge -4, SMILES CCCCCCCC/C=C\CCCCCCCC(=O)SCCNC(=O)CCNC(=O)[C@H](O)C(C)(C)COP(=O)([O-])OP(=O)([O-])OC[C@H]1O[C@@H](N2C=NC3=C2N=CN=C3N)[C@H](O)[C@@H]1OP(=O)([O-])[O-]
- hexadecenoyl-CoA (MNXM56353; chebi:24549)
- 1-Acyl-sn-glycerol 3-phosphate (MNXM728511; seedM:cpd00517), C4H6O7P*, charge -2, SMILES [*]C(=O)OC[C@@H](O)COP(=O)([O-])[O-]
- Octadecynoyl-CoA (MNXM90369; seedM:cpd15272)
- CoA (MNXM727276; chebi:57287), C21H32N7O16P3S, charge -4, SMILES CC(C)(COP(=O)([O-])OP(=O)([O-])OC[C@H]1O[C@@H](N2C=NC3=C2N=CN=C3N)[C@H](O)[C@@H]1OP(=O)([O-])[O-])[C@@H](O)C(=O)NCCC(=O)NCCS
- Phosphatidate, yeast-specific (MNXM90650; seedM:cpd15276)

The same reaction in each source database:
- ModelSEED rxn09555 (1-Acyl-glycerol-3-phosphate acyltransferase, yeast-specific; AGAT_SC): 0.27 Palmitoyl-CoA + 0.05 strcoa + 0.01 1-Acyl-sn-glycerol 3-phosphate + 0.06 Lauroyl-CoA + 0.1 Myristoyl-CoA + 0.02 Decanoyl-CoA + 0.17 Hexadecenoyl-CoA + 0.09 Octadecynoyl-CoA + 0.24 Octadecenoyl-CoA = CoA + 0.01 Phosphatidate, yeast-specific
